CREB1 coordinates transcriptional networks in DCs and CD4+ T cells which drive key immune effector functions
The transcription factor CREB1 is a mechanistic driver of immunogenicity and reduced HIV-1 acquisition following ALVAC vaccination. Jeffrey Alan Tomalka, et al. Nat Immunol. ;22(10):1294-1305. PMC8525330, F3

To understand how CREB1 drives a master transcriptional network associated with efficacious vaccine responses, TF target gene sets which 1) correlated positively with V1V2 titers and 2) CREB1 gene set z-scores were identified. Genes from these CREB1 associated TF gene sets were combined with the leading edge of the CREB1 geneset. Genes in these networks were then annotated to functional pathways and nodes using ClueGO, an application in Cytoscape. (a) CREB1 and its associated gene sets in DCs drive functional nodes of lymphocyte/leukocyte migration, leukocyte differentiation and cytosolic nucleic acid sensing (STING/TMEM173). (b) ClueGO analysis of CREB1 and associated gene sets in CD4+ T cells highlights multiple critical nodes for CD4+ function including costimulation, cytokine signaling, migration and antigen processing/presentation. (c) ClueGO network highlighting enrichment of CREB1 and its associated gene sets in pathway of migration in B cells. (d) CREB1 associated TF gene sets were identified in RV144 followed by identification of subsets from Study 36 in which CREB1 associated with each TF. This analysis confirms that CREB1 associates to a range of TFs involved in immune function in both RV144 and Study 36 and that these associations are cell-type specific.

Text mining of the figure suggests these Homo sapiens genes: TNFRSF14, CUEDC2, CD47, MCOLN2, RHOA, KRAS, MAFK, CA1, NOD1, CDKN1A, CALM3, PSMB9, AP1M1, AP1B1, CLTA, TAPBP, CD200, MAP3K5, TBX2, RORA, FLT3LG, IL18, ZFP36L1, PPP3CB, AKT1, TNFSF4, LTB, BCL3, CD28, TLR7, TYROBP, IL24, CXCL10, CD247, MAPKAPK2, HLA-G, CYBA, HAX1, CNOT4, CD4, PTPN7, CPEB3, PIN1, BRWD1, MAP2K3, IRF5, ZBTB20, MIF, CREB1, ELF4, RHOU, CREBBP, UBE2D3, NUCKS1, EOMES, TBK1, CHUK, UBQLN1, LGMN, RAP1B, TAL1, TTF2, PTK2B, PML, APPL1, FOXA2, ELK1, CCR7, PPARG, ASH2L, DOCK8, SYNC, CUX1, SPN, NPTN, SIN3B, E2F4
